enabled by YGR127W Scer
GO-CAM causal activity model. Organism: Saccharomyces cerevisiae S288C.
Gene products: YGR127W

Other statements:
- YGR127W (located in peroxisome) [direct assay: PMID 36164978]